Organism: Arabidopsis thaliana
EC: 4.4.1.-

## Reactions catalysed
indole-3-acetohydroximoyl-cysteinylglycine + Water => indolylmethylthiohydroximate + Hydrogen Ion + Serylglycine

## Function
C-S lyase involved in glucosinolate biosynthesis. Converts S-(alkylacetohydroximoyl)-L-cysteine to thiohydroximate. Functions in auxin homeostasis. Probably required for glucosinolate activation in response to pathogens.

Enzyme or complex: S-alkyl-thiohydroximate lyase SUR1 (SUR1, UniProt Q9SIV0)